PGS1 (Homo sapiens): relations recorded in PathBank
These relations were computed from reaction records, so a cited paper may support only one of the underlying steps.

PGS1 catalyses a step that precedes the step catalysed by PTPMT1 [PMID 14702039, 21641550].